EC 2.7.11.22: cyclin-dependent kinase (BRENDA) (part 15 of 23)

Function (continued):
- physiological function (isoform CDK12 affects RNA processing through direct physical interactions with RNA processing factors and by regulating their expression); Homo sapiens [Liang 2015]
- physiological function (isoform CDK13 affect RNA processing through direct physical interactions with RNA processing factors and by regulating their expression); Homo sapiens [Liang 2015]
- physiological function (nuclear cyclin D1/CDK4-dependent repression of CUL4A and CUL4B, encoding scaffolding proteins for the E3 ligase that directs CDT1 degradation during S-phase, the repression requires S-phase accumulation of catalytically active cyclin D1/CDK4, molecular mechanism, overview. Cyclin D1/CDK4 can increase histone methyltransferase activity of PRMT5/MEP50, a PRMT5 co-regulatory factor, through phosphorylation of Thr5 and perhaps through Ser264, and increased PRMT5 activity mediates key events associated with cyclin D1-dependent neoplastic growth including CUL4 repression, CDT1 overexpression, and DNA re-replication. Cyclin D1T286A/CDK4 regulates PRMT5 methyltransferase activity via MEP50 phosphorylation, overview); Homo sapiens [Aggarwal 2010]
- physiological function (nuclear cyclin D1/CDK4-dependent repression of CUL4A and CUL4B, encoding scaffolding proteins for the E3 ligase that directs CDT1 degradation during S-phase, the repression requires S-phase accumulation of catalytically active cyclin D1/CDK4, molecular mechanism, overview. Phosphorylation of MEP50, a PRMT5 co-regulatory factor, by CDK4 increases PRMT5/MEP50 activity, and increased PRMT5 activity mediates key events associated with cyclin D1-dependent neoplastic growth including CUL4 repression, CDT1 overexpression, and DNA re-replication); Mus musculus [Aggarwal 2010]
- physiological function (primate herpesviruses, including the oncogenic Kaposi sarcoma herpesvirus, encode cyclinDhomologues. Viral cyclins have diverged from their cellular progenitor in that they elicit holoenzyme activity independent of activating phosphorylation by the CDK-activating kinase and resistant to inhibition by CDK inhibitors, molecular mechanism, overview); Human gammaherpesvirus 8 [Cuomo 2011]
- physiological function (role of CDK2 cytoplasmic relocalization in the antiproliferative effects of 1,25-dihydroxyvitamin D3. Central roles for CDK2 nuclear-cytoplasmic trafficking and cyclin E in the mechanism of 1,25-dihydroxyvitamin D3-mediated growth inhibition in prostate cancer cells); Homo sapiens [Flores 2010]
- physiological function (the activity of cyclin-dependent kinase A links cell cycle reactivation and the acquisition of new cell-type characteristics during reprogramming in the moss Physcomitrella patens, overview. Leaf cells facing the cut undergo CDK activation along with induction of a D-type cyclin, tip growth, and transcriptional activation of protonema-specific genes, CDKA regulates protonema-specific genes and tip growth, as well as cell cycle progression and other cellular changes in parallel. But iozymes CDKA;1 and CDKA;2 are expressed before cutting and activated afterwards); Physcomitrium patens [Ishikawa 2011]
- physiological function (the enzyme mediates phosphorylation of the CDK9 activation loop and promotes P-TEFb assembly with Tat and proviral HIV reactivation); Homo sapiens [Mbonye 2018]
- physiological function (the enzyme plays a role during cell division in diatoms. Enzyme overexpression reduces the cell growth rate by interfering with G2/M phase progression); Phaeodactylum tricornutum [Huysman 2015]
- physiological function (the enzyme plays crucial roles during mitosis); Homo sapiens [Beaujois 2017]
- physiological function (the phosphate-activated cyclin-dependent kinase Pho85 stabilizes G1 cyclin to trigger cell cycle entry, Pho85 does not control Cln3 stability through regulation of autophagy. The activity of Pho85 is essential for accumulating Cln3 and for reentering the cell cycle after phosphate refeeding. Cln3 is a molecular target of the Pho85 kinase that is required to modulate cell cycle entry in response to environmental changes in nutrient availability); Saccharomyces cerevisiae [Menoyo 2013]
- physiological function Ser595 phosphorylation of eukaryotic elongation factor 2 (eEF2) by cyclin A-cyclin-dependent kinase 2 regulates its inhibition by eEF2 kinase through T56 phosphorylation. S595 phosphorylation varies during the cell cycle and is required for efficient T56 phosphorylation in vivo, T56 phosphorylation inactivates eEF2 and is the only known normal eEF2 functional modification. S595 phosphorylation facilitates T56 phosphorylation by recruiting eEF2K to eEF2.; Homo sapiens [Hizli 2013]

Expression:
- down-regulated (knockout of Cdk5 by siRNA); Homo sapiens [Hisanaga 2010]
- down-regulated (the protein levels of cyclin A, cyclin E, and CDK2 are decreased significantly (up to 0.53, 0.49, and 0.36fold as compared to the control group, respectively) in a dose-dependent manner after treatment with mulberry leaf extract (0.5-2.0 mg/ml) for 24 h, and in a time-dependent manner (up to 0.9, 0.5, and 0.74fold as compared to the control group, respectively) after treatment with mulberry leaf extract (1.5 mg/ml)); Rattus norvegicus [Chan 2010]
- up-regulated (the protein levels of cyclin D1 and CDK4 but not cyclin D3 are increased significantly (up to 1.8 and 1.3fold as compared to the control group, respectively) in a dose-dependent manner after treatment with mulberry leaf extract (0.5-2.0 mg/ml for 24 h) and increase significantly (up to 1.35 and 1.75fold as compared to the control group, respectively) in a time-dependent manner after treatment with mulberry leaf extract (1.5 mg/ml)); Rattus norvegicus [Chan 2010]

Localisation:
- CDK2 nuclear-cytoplasmic trafficking; Homo sapiens [Flores 2010]
- CDK5-dependent clustering of endoplasmic reticulum ER and mitochondria and translocation to the centrosome during ceramide-mediated neuronal death; Rattus norvegicus [Darios 2005]
- Ca2+ induces cleavage of p35 to p25 by calpains, which changes the localization of Cdk5 from the particulate to the soluble fraction; Mus musculus, Rattus norvegicus [Hisanaga 2003]
- Cdk5 binding from cyytoplasm to membranes, when p35 is cleaved to p25 by calpain, the active Cdk5 complex is liberated from the membrane. The half-life of Cdk5 activators is increased by dissociation from membranes, and the kinase activity of Cdk5 is stimulated several-fold by release from suppression after dissociation from the membrane. After release from membrane, a portion of the free Cdk5-p25 is translocated into the nucleus; Homo sapiens [Hisanaga 2010]
- subcellular localization of CDKA and CDKB; Ostreococcus tauri [Corellou 2005]
- subcellular localization of Cdk5-p35; Gallus gallus [Hahn 2005]
- centrosome; Rattus norvegicus, Mus musculus [Riabowol 1989, Fukasawa 2008]
- chromatin; Homo sapiens [Lim 2005]
- cyclin A-CDK2 shuttles from the cytoplasm to the nucleus and could phosphorylate eEF2 in interphase cells; Homo sapiens [Hizli 2013]
- cytoplasm; Rattus norvegicus, Homo sapiens, Chlorocebus aethiops, Gallus gallus, Mus musculus [Darios 2005, Kesavapany 2004, Habran 2005, Hahn 2005, Fu 2004, Flores 2010, Hizli 2013]
- cytoplasm (CDKC2 associates with the cortical microtubules in cytoplasm); Arabidopsis thaliana [Kitsios 2008]
- cytoplasm (LSTRA and quiescent salivary cells); Rattus norvegicus [Kerr 1994]
- cytoplasm (free Cdk5-p25 or unbound Cdk5); Homo sapiens [Hisanaga 2010]
- cytoplasm (translocation to the nucleus); Homo sapiens [Van Dross 2005]
- cytoskeleton (Cdk5-p35); Mus musculus, Rattus norvegicus [Hisanaga 2003]
- cytoskeleton (neuronal); Drosophila melanogaster, Mus musculus, Homo sapiens, Rattus norvegicus, Sus scrofa, Canis lupus familiaris, Caenorhabditis elegans, Doryteuthis pealeii, Danio rerio [Kesavapany 2004]
- cytosol; Homo sapiens, Rattus norvegicus, Mus musculus [Hamdane 2003, BRENDA reference 695204, Oi 2017]
- cytosol (determination of subcellular localization of Cdk1/cyclin B in HCMV-infected cells); Homo sapiens [Sanchez 2003]
- cytosol (low activity); Mus musculus, Homo sapiens [Lambourne 2005]
- cytosol (present in approximately constant amounts throughout the intra-erythrocytic asexual reproductive stage of the life cycle); Plasmodium falciparum [Ross-Macdonald 1994]
- Golgi apparatus; Homo sapiens [Kesavapany 2004]
- membrane; Gallus gallus, Rattus norvegicus [Hahn 2005, BRENDA reference 695204]
- membrane (Cdk5-p35); Mus musculus, Rattus norvegicus [Hisanaga 2003]
- membrane (associated to membrane in YC-8 and proliferating salivary cells); Rattus norvegicus [Kerr 1994]
- membrane (mainly); Mus musculus, Homo sapiens [Lambourne 2005]
- membrane (membrane association of Cdk5 via myristoylation of p35 at Gly2. When p35 is cleaved to p25 by calpain, the active Cdk5 complex is liberated from the membrane. The half-life of Cdk5 activators is increased by dissociation from membranes, and the kinase activity of Cdk5 is stimulated several fold by release from suppression after dissociation from the membrane); Homo sapiens [Hisanaga 2010]
- microtubule; Homo sapiens, Rattus norvegicus, Mus musculus, Bos taurus [Hamdane 2003, Darios 2005, Lambourne 2005, Li 2006]
- mitochondrion; Rattus norvegicus [Rideout 2003, Meuer 2007]
- nucleus; Rattus norvegicus, Homo sapiens, Saccharomyces cerevisiae, Mus musculus, Phaeodactylum tricornutum [Riabowol 1989, Grana 1994a, Pic-Taylor 2004, Fu 2004, Lim 2005, Saito 2007, Anne 2007, Aggarwal 2010, Flores 2010, Rovnak 2012, Hizli 2013, Huysman 2015, Oi 2017]
- nucleus (CAK); eukaryota [Hunter 1995]
- nucleus (CDK11p58 and histone acetyltransferase HBO1 colocalize in the nucleus); Homo sapiens [Zong 2005]
- nucleus (CDKC2 is localized in nuclear speckles, and is strongly associated with the nuclear matrix); Arabidopsis thaliana [Kitsios 2008]
- nucleus (the enzyme contains no nuclear targeting signal sequence and associates tightly with interphase chromatin); Arabidopsis thaliana [Vanstraelen 2004]
- nucleus (translocation from the cytoplasm); Homo sapiens [Van Dross 2005]
- plasma membrane; Rattus norvegicus [Chen 2008a]
- soluble (Cdk5-p25); Mus musculus, Rattus norvegicus [Hisanaga 2003]
- spliceosome complex; Arabidopsis thaliana [Kitsios 2008]
- synapse; Homo sapiens [Kesavapany 2004]
- synaptosome; Homo sapiens [Kesavapany 2004]
- vacuole; Saccharomyces cerevisiae [Peng 2008]

Source tissue:
- CDK5 activity increases 1.6fold within 5 weeks during neuronal cell differentiation induced by retinoic acid, while the activity of CDK1 and CDK2 decreases by 14.4fold, overview; Homo sapiens [Gompel 2004]
- CDK5 together with p35 present in AT6.3 cells, AT3.1 cells, MatLu cells and MatLyLu cells; Homo sapiens [Strock 2006]
- CDKA and CDKB expression and activity analysis during cell cycle; Ostreococcus tauri [Corellou 2005]
- Cdk5 is crucial for stability of axons and growth cones in retina; Gallus gallus [Hahn 2005]
- D1 cell and GM03189B cell; Homo sapiens [Bayart 2006]
- HFF cell; Homo sapiens [Sanchez 2006]
- NIMA accumulates when cells are arrested in G2 and is degraded as cells traverse mitosis; Aspergillus nidulans [Pu 1995a]
- breast cancer-derived cell lines expressed Cks2 mRNA at levels two to fourfold higher than HEK-293A and IME cells; Homo sapiens [Liberal 2012]
- different CDK-cyclins are orderly activated at specific phases of the cell cycle; Homo sapiens [Andres 2004]
- epidermoid carcinoma cell line; Homo sapiens [Yamasaki 2007]
- expression pattern during brain development; Mus musculus [Takahashi 2003]
- human foreskin fibroblasts are infected with human cytomegalovirus UL122-123 and UL37; Homo sapiens [Sanchez 2004]
- A-2780 cell; Homo sapiens [Traquandi 2010]
- A-431 cell; Homo sapiens [Yamasaki 2007]
- A-549 cell; Homo sapiens [Lee 2008, Albert 2014, Talapati 2020]
- A7r5 cell; Rattus norvegicus [Chan 2010]
- adrenocortical tumor cell; Mus musculus [Lewis 2008]
- anaplastic large cell lymphoma cell; Homo sapiens [Bonvini 2009]
- BC-1 cell (primary effusion lymphoma cell line with Kaposi sarcoma-associated herpesvirus-infection, constitutively active K-cyclin/cdk6 kinase); Homo sapiens [Van Dross 2005]
- BC-2 cell (primary effusion lymphoma cell line with Kaposi sarcoma-associated herpesvirus-infection, constitutively active K-cyclin/cdk6 kinase); Homo sapiens [Van Dross 2005]
- BC-3 cell (primary effusion lymphoma cell line with Kaposi sarcoma-associated herpesvirus-infection, constitutively active K-cyclin/cdk6 kinase); Homo sapiens [Van Dross 2005]
- blastula (2.5 hpf); Danio rerio [Kanungo 2007]
- brain; Mus musculus, Homo sapiens, Rattus norvegicus, Sus scrofa, Canis lupus familiaris, Bos taurus [Okuda 1992, Nagase 1998, Shelton 2004, Kesavapany 2004, Li 2003b, Wei 2005, Zhu 2005, Hisanaga 2003, Fu 2004, Li 2006, Avraham 2007, Taniguchi 2007, Paoletti 2008, Amin 2008, Hisanaga 2010]
- brain (24hpf embryos); Danio rerio [Kanungo 2007]
- brain (PCTAIRE 2 is concentrated in the neuronal layers of the hippocampus and olfactory bulb, which mostly consist of post-mitotic neurons. PCTAIRE 2 is detected in the cell bodies and extended neurites of neurons, but not in astrocytes); Rattus norvegicus [Hirose 1997]
- brain (developing postnatal and embryonic); Mus musculus [Takahashi 2003]
- brain (distribution in brain regions, overview); Mus musculus, Homo sapiens [Lambourne 2005]
- brain (enzyme is highly expressed in mature brain. Expression of CDK5 is already seen at embryonal 12.5 days, and it gradually increases through the embryonal stage. After birth, the expression is maintained at a high level to adulthood); Mus musculus [Ino 1994]
- brain (frontal cortex); Rattus norvegicus [Zhen 2004]
- brain (is colocalized with tau protein and GSK3beta in brain cortex); Rattus norvegicus [Li 2006]
- brain (low expression); Mus musculus [Wohlbold 2006]
- brain cortex; Mus musculus, Rattus norvegicus [Shelton 2004, Kino 2007, Cheung 2007, Sen 2008]
- brain cortex cell line; Rattus norvegicus [Mairet-Coello 2009]
- brain stem; Mus musculus [Takahashi 2003]
- breast cancer cell; Homo sapiens [Ohta 1998, Harwell 2004, Yamasaki 2007, Liberal 2012]
- breast carcinoma cell; Homo sapiens [VanderWel 2005]
- breast carcinoma cell line; Homo sapiens [Yamasaki 2007]
- BT-20 cell; Homo sapiens [Yamasaki 2007]
- BT-20 cell (human breast cancer cell line); Homo sapiens [Levedakou 1994]
- BT-474 cell; Homo sapiens [Yamasaki 2007]
- C-81 cell; Homo sapiens [Chen 2008b]
- C2C12 cell (myotube cells); Mus musculus [Fu 2004]
- cardiac myocyte; Mus musculus [Liem 2008]
- cell culture (only expressed during vegetative cell growth); Dictyostelium discoideum [Michaelis 1995]
- cell culture (primary midbrain mesencephalonic cells); Rattus norvegicus [Darios 2005]
- central nervous system; Mus musculus [Shelton 2004, Oi 2017]
- central nervous system (primary localization of CDK5); Mus musculus [Shelton 2004]
- cerebellar Purkinje cell; Mus musculus [Ino 1994]
- cerebellum; Mus musculus, Homo sapiens [Takahashi 2003, Kesavapany 2004]
- cerebral cortex; Mus musculus, Rattus norvegicus [Takahashi 2003, Shelton 2004, Kesavapany 2004, Hisanaga 2003, BRENDA reference 695204]
- cerebral cortical neuron; Rattus norvegicus, Mus musculus [Chen 2008a, Saito 2007, Amin 2008, Hsiao 2008]
- chronic lymphocytic leukemia cell; Homo sapiens [Chen 2009]
- CN1.4 cell (immortalized embryonic brain cortical cells); Mus musculus [Shelton 2004]
- CN1.4 cell (immortilized embryonic brain cortex cell line); Mus musculus [Shelton 2004]

References:
[Hunter 1995] Hunter, T. Protein kinases and phosphatases: the yin and yang of protein phosphorylation and signaling (1995), Cell, 80, 225-236.
[Hirose 1997] Hirose, T.; Tamaru, T.; Okumura, N.; Nagai, K.; Okada, M. PCTAIRE 2, a Cdc2-related serine/threonine kinase, is predominantly expressed in terminally differentiated neurons (1997), Eur. J. Biochem., 249, 481-488.
[Ohta 1998] Ohta, T.; Okamoto, K.; Isohashi, F.; Shibata, K.; Fukuda, M.; Yamaguchi, S.; Xiong, Y. T-loop deletion of CDC2 from breast cancer tissues eliminates binding to cyclin B1 and cyclin-dependent kinase inhibitor p21 (1998), Cancer Res., 58, 1095-1098.
[Riabowol 1989] Riabowol, K.; Draetta, G.; Brizuela, L.; Vandre, D.; Beach, D. The cdc2 kinase is a nuclear protein that is essential for mitosis in mammalian cells (1989), Cell, 57, 393-401.
[Kerr 1994] Kerr, M.; Fischer, J.E.; Purushotham, K.R.; Gao, D.; Nakagawa, Y.; Maeda, N.; Ghanta, V.; Hiramoto, R.; Chegini, N.; Humphreys-Beher, M.G. Characterization of the synthesis and expression of the GTA-kinase from transformed and normal rodent cells (1994), Biochim. Biophys. Acta, 1218, 375-387.
[Ino 1994] Ino, H.; Ishizuka, T.; Chiba, T.; Tatibana, M. Expression of CDK5 (PSSALRE kinase), a neural cdc2-related protein kinase, in the mature and developing mouse central and peripheral nervous systems (1994), Brain Res., 661, 196-206.
[Levedakou 1994] Levedakou, E.N.; He, M.; Baptist, E.W.; Craven, R.J.; Cance, W.G.; Welcsh, P.L.; Simmons, A.; Naylor, S.L.; Leach, R.J.; Lewis, T.B.; et al. Two novel human serine/threonine kinases with homologies to the cell cycle regulating Xenopus MO15, and NIMA kinases: cloning and characterization of their expression pattern (1994), Oncogene, 9, 1977-1988.
[Grana 1994a] Grana, X.; De Luca, A.; Sang, N.; Fu, Y.; Claudio, P.P.; Rosenblatt, J.; Morgan, D.O.; Giordano, A. PITALRE, a nuclear CDC2-related protein kinase that phosphorylates the retinoblastoma protein in vitro (1994), Proc. Natl. Acad. Sci. USA, 91, 3834-3838.
[Michaelis 1995] Michaelis, C.; Luo, Q.; Weeks, G. A Dictyostelium discoideum gene, which is highly related to mo15 from Xenopus, is expressed during growth but not during development (1995), Biochem. Cell Biol., 73, 51-58.
[Okuda 1992] Okuda, T.; Cleveland, J.L.; Downing, J.R. PCTAIRE-1 and PCTAIRE-3, two members of a novel cdc2/CDC28-related protein kinase gene family (1992), Oncogene, 7, 2249-2258.
[Ross-Macdonald 1994] Ross-Macdonald, P.B.; Graeser, R.; Kappes, B.; Franklin, R.; Williamson, D.H. Isolation and expression of a gene specifying a cdc2-like protein kinase from the human malaria parasite Plasmodium falciparum (1994), Eur. J. Biochem., 220, 693-701.
[Nagase 1998] Nagase, T.; Ishikawa, K.; Suyama, M.; Kikuno, R.; Hirosawa, M.; Miyajima, N.; Tanaka, A.; Kotani, H.; Nomura, N.; Ohara, O. Prediction of the coding sequences of unidentified human genes. XII. The complete sequences of 100 new cDNA clones from brain which code for large proteins in vitro (1998), DNA Res., 5, 355-364.
[Pu 1995a] Pu, R.T.; Osmani, S.A. Mitotic destruction of the cell cycle regulated NIMA protein kinase of Aspergillus nidulans is required for mitotic exit (1995), EMBO J., 14, 995-1003.
[Takahashi 2003] Takahashi, S.; Saito, T.; Hisanaga, S.; Pant, H.C.; Kulkarni, A.B. Tau phosphorylation by cyclin-dependent kinase 5/p39 during brain development reduces its affinity for microtubules (2003), J. Biol. Chem., 278, 10506-10515.
[Hamdane 2003] Hamdane, M.; Sambo, A.V.; Delobel, P.; Begard, S.; Violleau, A.; Delacourte, A.; Bertrand, P.; Benavides, J.; Buee, L. Mitotic-like tau phosphorylation by p25-Cdk5 kinase complex (2003), J. Biol. Chem., 278, 34026-34034.
[Darios 2005] Darios, F.; Muriel, M.P.; Khondiker, M.E.; Brice, A.; Ruberg, M. Neurotoxic calcium transfer from endoplasmic reticulum to mitochondria is regulated by cyclin-dependent kinase 5-dependent phosphorylation of tau (2005), J. Neurosci., 25, 4159-4168.
[Shelton 2004] Shelton, S.B.; Krishnamurthy, P.; Johnson, G.V. Effects of cyclin-dependent kinase-5 activity on apoptosis and tau phosphorylation in immortalized mouse brain cortical cells (2004), J. Neurosci. Res., 76, 110-120.
[Lambourne 2005] Lambourne, S.L.; Sellers, L.A.; Bush, T.G.; Choudhury, S.K.; Emson, P.C.; Suh, Y.H.; Wilkinson, L.S. Increased tau phosphorylation on mitogen-activated protein kinase consensus sites and cognitive decline in transgenic models for Alzheimer's disease and FTDP-17: evidence for distinct molecular processes underlying tau abnormalities (2005), Mol. Cell. Biol., 25, 278-293.
[Kesavapany 2004] Kesavapany, S.; Li, B.S.; Amin, N.; Zheng, Y.L.; Grant, P.; Pant, H.C. Neuronal cyclin-dependent kinase 5: role in nervous system function and its specific inhibition by the Cdk5 inhibitory peptide (2004), Biochim. Biophys. Acta, 1697, 143-153.
[Andres 2004] Andres, V. Control of vascular cell proliferation and migration by cyclin-dependent kinase signalling: new perspectives and therapeutic potential (2004), Cardiovasc. Res., 63, 11-21.
[Zong 2005] Zong, H.; Li, Z.; Liu, L.; Hong, Y.; Yun, X.; Jiang, J.; Chi, Y.; Wang, H.; Shen, X.; Hu, Y.; Niu, Z.; Gu, J. Cyclin-dependent kinase 11(p58) interacts with HBO1 and enhances its histone acetyltransferase activity (2005), FEBS Lett., 579, 3579-3588.
[Li 2003b] Li, B.S.; Ma, W.; Jaffe, H.; Zheng, Y.; Takahashi, S.; Zhang, L.; Kulkarni, A.B.; Pant, H.C. Cyclin-dependent kinase-5 is involved in neuregulin-dependent activation of phosphatidylinositol 3-kinase and Akt activity mediating neuronal survival (2003), J. Biol. Chem., 278, 35702-35709.
[Harwell 2004] Harwell, R.M.; Mull, B.B.; Porter, D.C.; Keyomarsi, K. Activation of cyclin-dependent kinase 2 by full length and low molecular weight forms of cyclin E in breast cancer cells (2004), J. Biol. Chem., 279, 12695-12705.
[Habran 2005] Habran, L.; Bontems, S.; Di Valentin, E.; Sadzot-Delvaux, C.; Piette, J. Varicella-Zoster Virus IE63 Protein Phosphorylation by Roscovitine-sensitive Cyclin-dependent Kinases Modulates Its Cellular Localization and Activity (2005), J. Biol. Chem., 280, 29135-29143.
[VanderWel 2005] VanderWel, S.N.; Harvey, P.J.; McNamara, D.J.; Repine, J.T.; Keller, P.R.; Quin, J.3rd.; Booth, R.J.; Elliott, W.L.; Dobrusin, E.M.; Fry, D.W.; Toogood, P.L. Pyrido[2,3-d]pyrimidin-7-ones as specific inhibitors of cyclin-dependent kinase 4 (2005), J. Med. Chem., 48, 2371-2387.
[Van Dross 2005] Van Dross, R.; Yao, S.; Asad, S.; Westlake, G.; Mays, D.J.; Barquero, L.; Duell, S.; Pietenpol, J.A.; Browning, P.J. Constitutively active K-cyclin/cdk6 kinase in Kaposi sarcoma-associated herpesvirus-infected cells (2005), J. Natl. Cancer Inst., 97, 656-666.
[Wei 2005] Wei, F.Y.; Tomizawa, K.; Ohshima, T.; Asada, A.; Saito, T.; Nguyen, C.; Bibb, J.A.; Ishiguro, K.; Kulkarni, A.B.; Pant, H.C.; Mikoshiba, K.; Matsui, H.; Hisanaga, S. Control of cyclin-dependent kinase 5 (Cdk5) activity by glutamatergic regulation of p35 stability (2005), J. Neurochem., 93, 502-512.
[Zhu 2005] Zhu, Y.S.; Saito, T.; Asada, A.; Maekawa, S.; Hisanaga, S. Activation of latent cyclin-dependent kinase 5 (Cdk5)-p35 complexes by membrane dissociation (2005), J. Neurochem., 94, 1535-1545.
[Rideout 2003] Rideout, H.J.; Wang, Q.; Park, D.S.; Stefanis, L. Cyclin-dependent kinase activity is required for apoptotic death but not inclusion formation in cortical neurons after proteasomal inhibition (2003), J. Neurosci., 23, 1237-1245.
[Sanchez 2003] Sanchez, V.; McElroy, A.K.; Spector, D.H. Mechanisms governing maintenance of Cdk1/cyclin B1 kinase activity in cells infected with human cytomegalovirus (2003), J. Virol., 77, 13214-13224.
[Sanchez 2004] Sanchez, V.; McElroy, A.K.; Yen, J.; Tamrakar, S.; Clark, C.L.; Schwartz, R.A.; Spector, D.H. Cyclin-dependent kinase activity is required at early times for accurate processing and accumulation of the human cytomegalovirus UL122-123 and UL37 immediate-early transcripts and at later times for virus production (2004), J. Virol., 78, 11219-11232.
[Pic-Taylor 2004] Pic-Taylor, A.; Darieva, Z.; Morgan, B.A.; Sharrocks, A.D. Regulation of cell cycle-specific gene expression through cyclin-dependent kinase-mediated phosphorylation of the forkhead transcription factor Fkh2p (2004), Mol. Cell. Biol., 24, 10036-10046.
[Zhen 2004] Zhen, X.; Goswami, S.; Abdali, S.A.; Gil, M.; Bakshi, K.; Friedman, E. Regulation of cyclin-dependent kinase 5 and calcium/calmodulin-dependent protein kinase II by phosphatidylinositol-linked dopamine receptor in rat brain (2004), Mol. Pharmacol., 66, 1500-1507.
[Hahn 2005] Hahn, C.M.; Kleinholz, H.; Koester, M.P.; Grieser, S.; Thelen, K.; Pollerberg, G.E. Role of cyclin-dependent kinase 5 and its activator P35 in local axon and growth cone stabilization (2005), Neuroscience, 134, 449-465.
[Hisanaga 2003] Hisanaga, S.; Saito, T. The regulation of cyclin-dependent kinase 5 activity through the metabolism of p35 or p39 Cdk5 activator (2003), Neurosignals, 12, 221-229.
[Gompel 2004] Gompel, M.; Soulie, C.; Ceballos-Picot, I.; Meijer, L. Expression and activity of cyclin-dependent kinases and glycogen synthase kinase-3 during NT2 neuronal differentiation (2004), Neurosignals, 13, 134-143.
[Vanstraelen 2004] Vanstraelen, M.; Torres Acosta, J.A.; De Veylder, L.; Inze, D.; Geelen, D. A plant-specific subclass of C-terminal kinesins contains a conserved a-type cyclin-dependent kinase site implicated in folding and dimerization (2004), Plant Physiol., 135, 1417-1429.
[Corellou 2005] Corellou, F.; Camasses, A.; Ligat, L.; Peaucellier, G.; Bouget, F.Y. Atypical regulation of a green lineage-specific B-type cyclin-dependent kinase (2005), Plant Physiol., 138, 1627-1636.
[Fu 2004] Fu, A.K.; Fu, W.Y.; Ng, A.K.; Chien, W.W.; Ng, Y.P.; Wang, J.H.; Ip, N.Y. Cyclin-dependent kinase 5 phosphorylates signal transducer and activator of transcription 3 and regulates its transcriptional activity (2004), Proc. Natl. Acad. Sci. USA, 101, 6728-6733.
[Lim 2005] Lim, J.T.; Mansukhani, M.; Weinstein, I.B. Cyclin-dependent kinase 6 associates with the androgen receptor and enhances its transcriptional activity in prostate cancer cells (2005), Proc. Natl. Acad. Sci. USA, 102, 5156-5161.
[Li 2006] Li, T.; Hawkes, C.; Qureshi, H.Y.; Kar, S.; Paudel, H.K. Cyclin-dependent protein kinase 5 primes microtubule-associated protein tau site-specifically for glycogen synthase kinase 3beta (2006), Biochemistry, 45, 3134-3145.
[Strock 2006] Strock, C.J.; Park, J.I.; Nakakura, E.K.; Bova, G.S.; Isaacs, J.T.; Ball, D.W.; Nelkin, B.D. Cyclin-dependent kinase 5 activity controls cell motility and metastatic potential of prostate cancer cells (2006), Cancer Res., 66, 7509-7515.
[Bayart 2006] Bayart, E.; Dutertre, S.; Jaulin, C.; Guo, R.B.; Xi, X.G.; Amor-Gueret, M. The Bloom syndrome helicase is a substrate of the mitotic Cdc2 kinase (2006), Cell Cycle, 5, 1681-1686.
[Wohlbold 2006] Wohlbold, L.; Larochelle, S.; Liao, J.C.; Livshits, G.; Singer, J.; Shokat, K.M.; Fisher, R.P. The cyclin-dependent kinase (CDK) family member PNQALRE/CCRK supports cell proliferation but has no intrinsic CDK-activating kinase (CAK) activity (2006), Cell Cycle, 5, 546-554.
[Avraham 2007] Avraham, E.; Rott, R.; Liani, E.; Szargel, R.; Engelender, S. Phosphorylation of Parkin by the cyclin-dependent kinase 5 at the linker region modulates its ubiquitin-ligase activity and aggregation (2007), J. Biol. Chem., 282, 12842-12850.
[Sanchez 2006] Sanchez, V.; Spector, D.H. Cyclin-dependent kinase activity is required for efficient expression and posttranslational modification of human cytomegalovirus proteins and for production of extracellular particles (2006), J. Virol., 80, 5886-5896.
[Yamasaki 2007] Yamasaki, F.; Zhang, D.; Bartholomeusz, C.; Sudo, T.; Hortobagyi, G.N.; Kurisu, K.; Ueno, N.T. Sensitivity of breast cancer cells to erlotinib depends on cyclin-dependent kinase 2 activity (2007), Mol. Cancer Ther., 6, 2168-2177.
[Kino 2007] Kino, T.; Ichijo, T.; Amin, N.D.; Kesavapany, S.; Wang, Y.; Kim, N.; Rao, S.; Player, A.; Zheng, Y.L.; Garabedian, M.J.; Kawasaki, E.; Pant, H.C.; Chrousos, G.P. Cyclin-dependent kinase 5 differentially regulates the transcriptional activity of the glucocorticoid receptor through phosphorylation: clinical implications for the nervous system response to glucocorticoids and stress (2007), Mol. Endocrinol., 21, 1552-1568.
[Kanungo 2007] Kanungo, J.; Li, B.S.; Goswami, M.; Zheng, Y.L.; Ramchandran, R.; Pant, H.C. Cloning and characterization of zebrafish (Danio rerio) cyclin-dependent kinase 5 (2007), Neurosci. Lett., 412, 233-238.
[Fukasawa 2008] Fukasawa, K. P53, cyclin-dependent kinase and abnormal amplification of centrosomes (2008), Biochim. Biophys. Acta, 1786, 15-23.
[Lee 2008] Lee, J.; Choi, H.; Kim, K.H.; Jeong, S.; Park, J.W.; Baek, C.S.; Lee, S.H. Synthesis and biological evaluation of 3,5-diaminoindazoles as cyclin-dependent kinase inhibitors (2008), Bioorg. Med. Chem. Lett., 18, 2292-2295.
[Cheung 2007] Cheung, Z.H.; Ip, N.Y. The roles of cyclin-dependent kinase 5 in dendrite and synapse development (2007), Biotechnol. J., 2, 949-957.
[Chen 2008a] Chen, X.; Huang, T.; Zhang, J.; Song, J.; Chen, L.; Zhu, Y. Involvement of calpain and p25 of CDK5 pathway in ginsenoside Rb1s attenuation of beta-amyloid peptide25-35-induced tau hyperphosphorylation in cortical neurons (2008), Brain Res., 1200, 99-106.
[Meuer 2007] Meuer, K.; Suppanz, I.E.; Lingor, P.; Planchamp, V.; Goericke, B.; Fichtner, L.; Braus, G.H.; Dietz, G.P.; Jakobs, S.; Baehr, M.; Weishaupt, J.H. Cyclin-dependent kinase 5 is an upstream regulator of mitochondrial fission during neuronal apoptosis (2007), Cell Death Differ., 14, 651-661.
[Peng 2008] Peng, Y.; Weisman, L.S. The cyclin-dependent kinase Cdk1 directly regulates vacuole inheritance (2008), Dev. Cell, 15, 478-485.
[Sen 2008] Sen, A.; Thom, M.; Nikolic, M.; Sisodiya, S.M. The potential role of cyclin-dependent kinase 5 in focal cortical dysplasia (2008), Dev. Neurosci., 30, 96-104.
[Taniguchi 2007] Taniguchi, M.; Taoka, M.; Itakura, M.; Asada, A.; Saito, T.; Kinoshita, M.; Takahashi, M.; Isobe, T.; Hisanaga, S. Phosphorylation of adult type Sept5 (CDCrel-1) by cyclin-dependent kinase 5 inhibits interaction with syntaxin-1 (2007), J. Biol. Chem., 282, 7869-7876.
[Liem 2008] Liem, D.A.; Zhao, P.; Angelis, E.; Chan, S.S.; Zhang, J.; Wang, G.; Berthet, C.; Kaldis, P.; Ping, P.; Maclellan, W.R. Cyclin-dependent kinase 2 signaling regulates myocardial ischemia/reperfusion injury (2008), J. Mol. Cell. Cardiol., 45, 610-616.
[Saito 2007] Saito, T.; Konno, T.; Hosokawa, T.; Asada, A.; Ishiguro, K.; Hisanaga, S. p25/cyclin-dependent kinase 5 promotes the progression of cell death in nucleus of endoplasmic reticulum-stressed neurons (2007), J. Neurochem., 102, 133-140.
[Anne 2007] Anne, S.L.; Saudou, F.; Humbert, S. Phosphorylation of huntingtin by cyclin-dependent kinase 5 is induced by DNA damage and regulates wild-type and mutant huntingtin toxicity in neurons (2007), J. Neurosci., 27, 7318-7328.
[Paoletti 2008] Paoletti, P.; Vila, I.; Rife, M.; Lizcano, J.M.; Alberch, J.; Gines, S. Dopaminergic and glutamatergic signaling crosstalk in Huntingtons disease neurodegeneration: the role of p25/cyclin-dependent kinase 5 (2008), J. Neurosci., 28, 10090-10101.
[Amin 2008] Amin, N.D.; Zheng, Y.L.; Kesavapany, S.; Kanungo, J.; Guszczynski, T.; Sihag, R.K.; Rudrabhatla, P.; Albers, W.; Grant, P.; Pant, H.C. Cyclin-dependent kinase 5 phosphorylation of human septin SEPT5 (hCDCrel-1) modulates exocytosis (2008), J. Neurosci., 28, 3631-3643.
[Hsiao 2008] Hsiao, Y.H.; Chen, P.S.; Yeh, S.H.; Lin, C.H.; Gean, P.W. N-acetylcysteine prevents beta-amyloid toxicity by a stimulatory effect on p35/cyclin-dependent kinase 5 activity in cultured cortical neurons (2008), J. Neurosci. Res., 86, 2685-2695.
[Lewis 2008] Lewis, A.E.; Rusten, M.; Hoivik, E.A.; Vikse, E.L.; Hansson, M.L.; Wallberg, A.E.; Bakke, M. Phosphorylation of steroidogenic factor 1 is mediated by cyclin-dependent kinase 7 (2008), Mol. Endocrinol., 22, 91-104.
[Kitsios 2008] Kitsios, G.; Alexiou, K.G.; Bush, M.; Shaw, P.; Doonan, J.H. A cyclin-dependent protein kinase, CDKC2, colocalizes with and modulates the distribution of spliceosomal components in Arabidopsis (2008), Plant J., 54, 220-235.
[Chen 2008b] Chen, H.; Van Duyne, R.; Zhang, N.; Kashanchi, F.; Zeng, C. A novel binding pocket of cyclin-dependent kinase 2 (2008), Proteins, 74, 122-132.
[BRENDA reference 695204] BRENDA reference 695204 
[Chen 2009] Chen, R.; Wierda, W.G.; Chubb, S.; Hawtin, R.E.; Fox, J.A.; Keating, M.J.; Gandhi, V.; Plunkett, W. Mechanism of action of SNS-032, a novel cyclin-dependent kinase inhibitor, in chronic lymphocytic leukemia (2009), Blood, 113, 4637-4645.
[Bonvini 2009] Bonvini, P.; Zorzi, E.; Mussolin, L.; Monaco, G.; Pigazzi, M.; Basso, G.; Rosolen, A. The effect of the cyclin-dependent kinase inhibitor flavopiridol on anaplastic large cell lymphoma cells and relationship with NPM-ALK kinase expression and activity (2009), Haematologica, 94, 944-955.
[Chan 2010] Chan, K.C.; Ho, H.H.; Peng, C.H.; Lan, K.P.; Lin, M.C.; Chen, H.M.; Wang, C.J. Polyphenol-rich extract from mulberry leaf inhibits vascular smooth muscle cell proliferation involving upregulation of p53 and inhibition of cyclin-dependent kinase (2010), J. Agric. Food Chem., 58, 2536-2542.
[Mairet-Coello 2009] Mairet-Coello, G.; Tury, A.; DiCicco-Bloom, E. Insulin-like growth factor-1 promotes G1/S cell cycle progression through bidirectional regulation of cyclins and cyclin-dependent kinase inhibitors via the phosphatidylinositol 3-kinase/Akt pathway in developing rat cerebral cortex (2009), J. Neurosci., 29, 775-788.
[Aggarwal 2010] Aggarwal, P.; Vaites, L.P.; Kim, J.K.; Mellert, H.; Gurung, B.; Nakagawa, H.; Herlyn, M.; Hua, X.; Rustgi, A.K.; McMahon, S.B.; Diehl, J.A. Nuclear cyclin D1/CDK4 kinase regulates CUL4 expression and triggers neoplastic growth via activation of the PRMT5 methyltransferase (2010), Cancer Cell, 18, 329-340.
[Flores 2010] Flores, O.; Wang, Z.; Knudsen, K.E.; Burnstein, K.L. Nuclear targeting of cyclin-dependent kinase 2 reveals essential roles of cyclin-dependent kinase 2 localization and cyclin E in vitamin D-mediated growth inhibition (2010), Endocrinology, 151, 896-908.
[Cuomo 2011] Cuomo, M.E.; Platt, G.M.; Pearl, L.H.; Mittnacht, S. Cyclin-cyclin-dependent kinase regulatory response is linked to substrate recognition (2011), J. Biol. Chem., 286, 9713-9725.
[Traquandi 2010] Traquandi, G.; Ciomei, M.; Ballinari, D.; Casale, E.; Colombo, N.; Croci, V.; Fiorentini, F.; Isacchi, A.; Longo, A.; Mercurio, C.; Panzeri, A.; Pastori, W.; Pevarello, P.; Volpi, D.; Roussel, P.; Vulpetti, A.; Brasca, M.G. Identification of potent pyrazolo[4,3-h]quinazoline-3-carboxamides as multi-cyclin-dependent kinase inhibitors (2010), J. Med. Chem., 53, 2171-2187.
[Hisanaga 2010] Hisanaga, S.; Endo, R. Regulation and role of cyclin-dependent kinase activity in neuronal survival and death (2010), J. Neurochem., 115, 1309-1321.
[Rovnak 2012] Rovnak, J.; Brewster, C.D.; Quackenbush, S.L. Retroviral cyclin enhances cyclin-dependent kinase-8 activity (2012), J. Virol., 86, 5742-5751.
[Menoyo 2013] Menoyo, S.; Ricco, N.; Bru, S.; Hernandez-Ortega, S.; Escote, X.; Aldea, M.; Clotet, J. Phosphate-activated cyclin-dependent kinase stabilizes G1 cyclin to trigger cell cycle entry (2013), Mol. Cell. Biol., 33, 1273-1284.
[Hizli 2013] Hizli, A.A.; Chi, Y.; Swanger, J.; Carter, J.H.; Liao, Y.; Welcker, M.; Ryazanov, A.G.; Clurman, B.E. Phosphorylation of eukaryotic elongation factor 2 (eEF2) by cyclin A-cyclin-dependent kinase 2 regulates its inhibition by eEF2 kinase (2013), Mol. Cell. Biol., 33, 596-604.
[Ishikawa 2011] Ishikawa, M.; Murata, T.; Sato, Y.; Nishiyama, T.; Hiwatashi, Y.; Imai, A.; Kimura, M.; Sugimoto, N.; Akita, A.; Oguri, Y.; Friedman, W.E.; Hasebe, M.; Kubo, M. Physcomitrella cyclin-dependent kinase A links cell cycle reactivation to other cellular changes during reprogramming of leaf cells (2011), Plant Cell, 23, 2924-2938.
[Liberal 2012] Liberal, V.; Martinsson-Ahlzen, H.S.; Liberal, J.; Spruck, C.H.; Widschwendter, M.; McGowan, C.H.; Reed, S.I. Cyclin-dependent kinase subunit (Cks) 1 or Cks2 overexpression overrides the DNA damage response barrier triggered by activated oncoproteins (2012), Proc. Natl. Acad. Sci. USA, 109, 2754-2759.
[Huysman 2015] Huysman, M.J.; Tanaka, A.; Bowler, C.; Vyverman, W.; De Veylder, L. Functional characterization of the diatom cyclin-dependent kinase A2 as a mitotic regulator reveals plant-like properties in a non-green lineage (2015), BMC Plant Biol., 15, 86.
[Albert 2014] Albert, T.K.; Rigault, C.; Eickhoff, J.; Baumgart, K.; Antrecht, C.; Klebl, B.; Mittler, G.; Meisterernst, M. Characterization of molecular and cellular functions of the cyclin-dependent kinase CDK9 using a novel specific inhibitor (2014), Br. J. Pharmacol., 171, 55-68.
[Liang 2015] Liang, K.; Gao, X.; Gilmore, J.M.; Florens, L.; Washburn, M.P.; Smith, E.; Shilatifard, A. Characterization of human cyclin-dependent kinase 12 (CDK12) and CDK13 complexes in C-terminal domain phosphorylation, gene transcription, and RNA processing (2015), Mol. Cell. Biol., 35, 928-938.
[Talapati 2020] Talapati, S.; Nataraj, V.; Pothuganti, M.; Gore, S.; Ramachandra, M.; Antony, T.; More, S.; Krishnamurthy, N. Structure of cyclin-dependent kinase 2 (CDK2) in complex with the specific and potent inhibitor CVT-313 (2020), Acta Crystallogr. Sect. F, 76, 350-356 .
[Oi 2017] Oi, A.; Katayama, S.; Hatano, N.; Sugiyama, Y.; Kameshita, I.; Sueyoshi, N. Subcellular distribution of cyclin-dependent kinase-like 5 (CDKL5) is regulated through phosphorylation by dual specificity tyrosine-phosphorylation-regulated kinase 1A (DYRK1A) (2017), Biochem. Biophys. Res. Commun., 482, 239-245 .
[Beaujois 2017] Beaujois, R.; Ottoni, E.; Zhang, X.; Gagnon, C.; HSine, S.; Mollet, S.; Viranaicken, W.; DesGroseillers, L. The M-phase specific hyperphosphorylation of Staufen2 involved the cyclin-dependent kinase CDK1 (2017), BMC Cell Biol., 18, 25 .
[Mbonye 2018] Mbonye, U.; Wang, B.; Gokulrangan, G.; Shi, W.; Yang, S.; Karn, J. Cyclin-dependent kinase 7 (CDK7)-mediated phosphorylation of the CDK9 activation loop promotes P-TEFb assembly with Tat and proviral HIV reactivation (2018), J. Biol. Chem., 293, 10009-10025 .